Fluspirilene Drug Metabolism Action Pathway (SMP0143924)

Organism: Homo sapiens
Category: Metabolite Pathway / Drug Action

Compounds and other labels in the diagram:
Fluspirilene